Reaction: NADP(+) (MNXM5) + 2 Ferroleghemoglobin (MNXM741379) = NADPH (MNXM738702) + 2 Ferrileghemoglobin (MNXM741374)
Not balanced or not checked.
Compounds:
- NADP(+) (MNXM5; chebi:58349), C21H25N7O17P3, charge -3, SMILES NC(=O)C1=CC=C[N+]([C@@H]2O[C@H](COP(=O)([O-])OP(=O)([O-])OC[C@H]3O[C@@H](N4C=NC5=C4N=CN=C5N)[C@H](OP(=O)([O-])[O-])[C@@H]3O)[C@@H](O)[C@H]2O)=C1
- Ferroleghemoglobin (MNXM741379; keggC:C02685)
- NADPH (MNXM738702; chebi:57783), C21H26N7O17P3, charge -4, SMILES NC(=O)C1=CN([C@@H]2O[C@H](COP(=O)([O-])OP(=O)([O-])OC[C@H]3O[C@@H](N4C=NC5=C4N=CN=C5N)[C@H](OP(=O)([O-])[O-])[C@@H]3O)[C@@H](O)[C@H]2O)C=CC1
- Ferrileghemoglobin (MNXM741374; keggC:C02683)

The same reaction in each source database:
- KEGG: NADPH + 2 Ferrileghemoglobin <=> NADP+ + 2 Ferroleghemoglobin + H+

Names: NADPH:ferrileghemoglobin oxidoreductase; leghemoglobin reductase
EC numbers: 1.6.2.6 (leghemoglobin reductase)
Source identifiers: KEGG R00109
MetaNetX MNXR146856
